Organism: Homo sapiens
Source: PanglaoDB, organ

Members (310):
ABCC9, ACSL1, ADAMTS6, ADCYAP1, AFF3, AKR1C3, ALDH1A1, ALDH1A3, ALDOB, AMBP, AMY2B, ANGPTL4, ANPEP, ANXA13, ANXA4, APOBEC2, APOH, AQP1, AQP3, ARX, ASGR1, BAIAP3, BCHE, BHLHE41, BHMT, BMP4, BMP5, CALCR, CARTPT, CASR, CCL2, CCN2, CD109, CD40, CEL, CELA1, CELA2A, CELA3A, CELA3B, CFB, CFTR, CHGA, CHN2, CLDN1, CLDN10, CLDN4, CLPS, CMTM8, COL12A1, COL1A1
COL1A2, COL22A1, COL3A1, COL4A1, COL6A1, COL6A2, COL6A3, CORIN, COX6A2, CPA1, CPA2, CPB1, CRYBA2, CTNNB1, CTRB1, CTRB2, CTRC, CTSH, CXCL17, CXCL2, CXCR4, CYGB, DCDC2, DEFB1, DEPP1, DLK1, DPP4, DUOXA2, DYNLT1, EDARADD, EDN3, EFNA5, EGFL8, EGR3, EHF, ELOVL2, ENTPD2, EPAS1, ERO1B, ETV1, EYA4, EZH1, F10, FAM124A, FAP, FAXDC2, FEV, FFAR2, FFAR4, FGB
FIGN, FN1, FRZB, FXYD2, FXYD5, G6PC2, GABRB3, GABRG2, GC, GCG, GCGR, GDF15, GEM, GFRA1, GFRA2, GFRA3, GHRL, GHRLOS, GHSR, GJD2, GLP1R, GLS, GPC5-AS1, GPR119, GRAMD2A, GSTA1, GSTA2, GULP1, HAMP, HHEX, HMGCS2, HNF1B, HOPX, HRH2, IAPP, IGF2, INHBA, INS, INSC, IRX1, IRX2, ISL1, ITGA4, JPH3, KCNK16, KLHL41, KLK1, KRT10, KRT19, KRT20
KRT7, KRT8, LAMB3, LCORL, LDB2, LEPR, LGALS2, LGALS4, LMO3, LMX1A, LOXL4, LRRTM1, LYZ, MAFA, MAFB, MEG3, MEIS1, MFNG, MGP, MMP11, MMP14, MMP7, MPZ, MS4A8, MUC1, MYO1A, NDUFA4L2, NEUROD1, NEUROG3, NGFR, NKX2-2, NKX6-1, NKX6-2, NPTX2, NPY, NPY1R, NTRK1, OLFM4, OLFML2A, OLFML3, ONECUT1, OPRK1, P00688, P01325, P01326, PAX4, PAX6, PCSK1, PCSK2, PCSK6
PCSK9, PDGFRA, PDGFRB, PDLIM3, PDX1, PDZK1IP1, PEMT, PERP, PFKFB2, PGR, PHGR1, PIGR, PIR, PLA2G1B, PLCE1, PNLIP, PNLIPRP1, POU3F1, POU3F4, PPY, PPY2P, PRG4, PRRG2, PRSS1, PRSS2, PRSS3, PTF1A, PTGER3, PTGER4, PTGFR, PXK, PYY, Q99N10, RARRES2, RBP4, RBPJL, REG1A, REG1B, REG3A, RESP18, RFX6, RGS16, RGS4, RGS5, RIMS1, RNASE1, RPL23A, S100A10, S100A6, SCGB2A1
SCGN, SEMA3B, SEMA3E, SERPINA3, SERPINA5, SERPING1, SERTM1, SFRP2, SH3GL2, SIX2, SIX3, SLC2A2, SLC30A8, SLC38A5, SLC3A1, SLC6A16, SLC7A9, SLITRK2, SLITRK6, SLPI, SMAD9, SMARCA1, SMIM24, SOX9, SPARC, SPINK1, SPON2, SPP1, SPTSSB, SST, STXBP5, SYCN, SYT13, TACSTD2, TFF1, TFF2, TGFB1, TGFBR3, THSD4, THSD7A, THY1, TIMP1, TIMP3, TM4SF4, TM4SF5, TNFAIP6, TSPAN8, TTR, UBD, UCP2
UNC5B, VGLL3, VSTM2L, VTCN1, VTN, WFDC2, XYLB, YAP1, ZG16, ZNF503

Category: Pancreas